Cops8 (MGI:MGI:1915363)
GO-CAM causal activity model. Organism: Mus musculus.

Annotated activities:
- Cops8 has protein binding; input Cops3 [physical interaction: PMID 9707402]
- Cops8 has protein binding; input Cops2 [physical interaction: PMID 9707402]
- Cops8 has protein binding; input Gps1 [physical interaction: PMID 9707402]
- Cops8 has protein binding; input Cops4 [physical interaction: PMID 9707402]
- Cops8 has protein binding; input Cops6 [physical interaction: PMID 9707402]
- Cops8 has protein binding; input Cops5 [physical interaction: PMID 9707402]
Other statements:
- Cops8 (located in nucleus (part of trophoblast cell)) [direct assay: PMID 14636993]
- Cops8 (part of COP9 signalosome) [direct assay: PMID 9707402]